Pathway: biotin biosynthesis
Organism: Chlorobaculum parvum (strain DSM 263 / NCIMB 8327) (Chlorobium vibrioforme subsp. thiosulfatophilum)

Class: Cofactor biosynthesis

Member: 8-amino-7-oxononanoate synthase, gene Cpar_2015, UniProt B3QLR6, EC 2.3.1.47
  6-carboxyhexanoyl-[ACP] + L-alanine + H(+) = (8S)-8-amino-7-oxononanoate + holo-[ACP] + CO2 [RHEA:42288]
  Cofactors: pyridoxal 5'-phosphate
  Function: Catalyzes the decarboxylative condensation of pimeloyl-[acyl-carrier protein] and L-alanine to produce 8-amino-7-oxononanoate (AON), [acyl-carrier protein], and carbon dioxide.

Sub-pathway: biotin from 7,8-diaminononanoate
Step 2 of 2: Biotin synthase, gene bioB (Cpar_2016), UniProt B3QLR7, EC 2.8.1.6
  (4R,5S)-dethiobiotin + (sulfur carrier)-SH + 2 reduced [2Fe-2S]-[ferredoxin] + 2 S-adenosyl-L-methionine = (sulfur carrier)-H + biotin + 2 5'-deoxyadenosine + 2 L-methionine + 2 oxidized [2Fe-2S]-[ferredoxin] [RHEA:22060]
  Cofactors: [4Fe-4S] cluster, [2Fe-2S] cluster
  Evidence for the pathway: by sequence model
